# Methacrifos
KEGG compound C18745

[Properties]
Formula: C7H13O5PS
Exact mass: 240.0221
Mol weight: 240.2139

[Classification]
Pesticides > Pesticides > Insecticides > Organophosphorus insecticides

[Cross-references]
CAS: 62610-77-9
PubChem: 124489419
ChEBI: 81932
